Mercaptoethanol
Xenopus laevis, Comparative Toxicogenomics Database, MeSH D008623

Interactions in context:
- Carmustine promotes the reaction [Mercaptoethanol affects the activity of CFTR protein mutant form] (PMID 17849169)
